A biochemical reaction

Equation:
O-Phospho-L-serine + 2-Oxoglutarate <=> 3-Phosphonooxypyruvate + L-Glutamate

Compounds:
* L-Glutamate (C00025, C5H9NO4)
* 2-Oxoglutarate (C00026, C5H6O5)
* O-Phospho-L-serine (C01005, C3H8NO6P)
* 3-Phosphonooxypyruvate (C03232, C3H5O7P)

Substrate-product pairs:
* L-Glutamate / 2-Oxoglutarate (RC00006)
* O-Phospho-L-serine / 3-Phosphonooxypyruvate (RC00006)

Pathways:
* Glycine, serine and threonine metabolism (map00260)
* Cysteine and methionine metabolism (map00270)
* Methane metabolism (map00680)
* Metabolic pathways (map01100)
* Biosynthesis of secondary metabolites (map01110)
* Microbial metabolism in diverse environments (map01120)
* Carbon metabolism (map01200)
* Biosynthesis of amino acids (map01230)

Modules:
* Serine biosynthesis, glycerate-3P => serine (M00020)

This reaction is 3-phosphoserine:2-oxoglutarate aminotransferase.
KEGG reaction R04173

Enzymes:
* phosphoserine transaminase (EC 2.6.1.52)

Orthologs:
* phosphoserine aminotransferase (serC, PSAT1, K00831): human PSAT1; budding yeast SER1; Arabidopsis AT2G17630, PSAT; E. coli serC
* phosphoserine transaminase (K28205)

Cross-references:
* RHEA: 14332
